Mras (MGI:MGI:1100856)
Organism: Mus musculus
Type: Gene Ontology causal activity model

Annotated activities:
- Mras acts causally upstream of or within cellular response to leukemia inhibitory factor [expression pattern: PMID 20439489]